SFRP4 mutation
KEGG variant 6424v1, Homo sapiens
Type: Loss of function
Gene: SFRP4  secreted frizzled-related protein 4 precursor

Variations
  mutations; OmimVar: 606570

Networks
  WNT signaling (nt06505)

Diseases
  Metaphyseal dysplasias (H00479)

References
  Huybrechts Y et al. WNT Signaling and Bone: Lessons From Skeletal Dysplasias and Disorders. Front Endocrinol (Lausanne) 11:165 (2020) PMID:32328030
